Diethyl sebacate (NF)
KEGG drug D10682

Properties:
- Formula: C14H26O4
- Exact mass: 258.1831
- Mol weight: 258.35

Efficacy:
- Pharmaceutic aid (emollient, solvent)

Cross-references:
- CAS: 110-40-7
- PubChem: 254741643
- ChEBI: 172099
